OADH complex synthesizes glutaryl-CoA from 2-OA

Organism: Homo sapiens
Source: Reactome R-HSA-9858328

Part of: Lysine catabolism

The mitochondrial alpha-oxoadipate dehydrogenase complex (OADH, OADHC) catalyzes the overall reaction of 2-oxoadipate (OA), CoASH, and NAD+ to form glutaryl-CoA, CO2, and NADH. The complex contains multiple copies of three different enzymes, E1 (DHTKD1), E2 (DLST), and E3 (DLD), each with distinct catalytic activities. As in other dehydrogenase complexes, the lipoyl scaffold bound to DLST accepts the glutaryl moiety after the decarboxylation of OA by DHTKD1. Secondly, glutaryl is transferred to CoA by DLST, and finally, the dihydrolipoyl moiety is dehydrogenated by DLD using NAD+ (Nemeria et al., 2018; Zhang et al., 2020; Nemeria et al., 2021). Crystallographic studies show that in the OADH complex, DHTKD1 dimers bind to a 24-mer DLST core (Bezerra et al., 2020).
PMID: 32695416, 33946784, 29191460, 32303640

Steps in order, forming a cycle whose starting point here is arbitrary:

(1) DHTKD1 dimer decarboxylates 2-OA
2-Oxoadipate dehydrogenase complex (OADC) component E1 (DHTKD1) catalyzes the decarboxylation of alpha-oxoadipate (2-OA), at the same time transferring the resulting glutaryl onto the lipoyl moiety of the E2 component (DLST) which gets reduced in the process. The enzyme is a homodimer, with each monomer binding one Mg2+ ion and one thiamin molecule (Nemeria et al., 2017; Bezerra et al., 2020; Leandro et al., 2020). Mutations in DHTKD1 can cause an axonal form of Charcot-Marie-Tooth disease (CMT2Q, MIM:615025; Xu et al., 2012) and a metabolic disorder characterized by increased levels of 2-oxoadipate and 2-hydroxyadipate (AAKAD, MIM:204750; Hagen et al., 2015). There are also reports of amyotrophic lateral sclerosis (ALS) associated with DHTKD1 polymorphisms (Osmanovic et al., 2021; Menon et al., 2023).
Equation: 2-OA + Lipo-K110-DLST + H+ => CO2 + GlutaryllipoH2-K110-DLST
Location: mitochondrial matrix
Catalyst: OADHC, oxidoreductase activity, acting on the aldehyde or oxo group of donors, disulfide as acceptor (active unit: DHTKD1 dimer) (EC 1.2.4)
Where:
  2-OA = 2-oxoadipate(2-)
  Lipo-K110-DLST: with N6-lipoyl-L-lysine at 110
  GlutaryllipoH2-K110-DLST: with N6-lipoyl-L-lysine at 110
  OADHC = complex of 8 lipo-DLST trimer, 6 DLD dimer:2xFAD, 8 DHTKD1 dimer
  lipo-DLST trimer = complex of 3 Lipo-K110-DLST
  DLD dimer:2xFAD = complex of 2 DLD, 2 FAD
  DHTKD1 dimer = complex of 2 DHTKD1:ThDP:Mg2+
  DHTKD1:ThDP:Mg2+ = complex of TPP, DHTKD1, Mg2+
  TPP = thiamine(1+) diphosphate(3-)
PMID: 23141294, 32695416, 25860818, 37880984, 35052424, 29191460, 32633484
Follows, from another pathway: 2-oxoglutarate + L-2-aminoadipate => 2-oxoadipate + L-glutamate (in Lysine catabolism); Exchange of cytosolic 2-oxoadipate for mitochondrial 2-oxoglutarate (in Lysine catabolism)
Next: step 2

(2) DLST transfers glutaryl to CoA
Dihydrolipoyl succinyl transferase (DLST), the E2 component of the 2-oxoadipate dehydrogenase metabolon, self-associates into a cubic octamer of homotrimers. The trimer appears to be the minimal conformation for optimal activity. It transfers the glutaryl moiety bound to one of its N6-dihydrolipoyllysine residues onto the substrate CoA (Nemeria et al., 2017). Mutations in DLST can lead to benign pheochromocytomas and paragangliomas (PGL7; MIM:618475; Remacha et al., 2019).
Equation: CoA + GlutaryllipoH2-K110-DLST + H+ => LipoH2-K110-DLST + GL-CoA
Location: mitochondrial matrix
Catalyst: OADHC, peptide glutaryltransferase activity (active unit: lipo-DLST trimer)
Where:
  CoA = coenzyme A(4-)
  LipoH2-K110-DLST: with N6-lipoyl-L-lysine at 110
  GL-CoA = glutaryl-CoA(5-)
PMID: 30929736, 29191460
Next: step 3
Leads on, in another pathway, to: glutaryl-CoA + FAD => crotonyl-CoA + FADH2 + CO2 (in Lysine catabolism)

(3) DLD dimer dehydrogenates dihydrolipoyl
Dihydrolipoyl dehydrogenase (DLD), the E3 component of the 2-oxoadipate dehydrogenase metabolon, forms a homodimer that catalyzes the dehydrogenation of dihydrolipoyllysine residues by producing NADH from NAD+, with the help of the FAD cofactor (Brautigam et al., 2005). This reaction, in a side reaction not annotated here, is the main source of reactive oxygen species (ROS) in mitochondria (Ambrus et al., 2015). Deficiency of DLD activity due to mutations is a rare genetic disease (DLDD; MIM:246900; see Wongkittichote et al., 2023; reviewed in Ambrus & Adam-Viz, 2017).
Equation: LipoH2-K110-DLST + NAD => NADH + Lipo-K110-DLST + H+
Location: mitochondrial matrix
Catalyst: OADHC, dihydrolipoyl dehydrogenase (NADH) activity (active unit: DLD dimer:2xFAD) (EC 1.8.1.4)
PMID: 26456061, 37701333, 29191460, 28579060, 15946682
Next: step 1

Genes (3): DHTKD1, DLD, DLST